ARHGDIB (Rho GDP dissociation inhibitor (GDI) beta)
Signalling relations curated in SPIKE. Organism: Homo sapiens.

- Upstream: CASP3 activates (+) ARHGDIB. Generated from PID catalysis pid_i_200497_activator_1 and reaction (pid_i_200497) [Na 1996, PMID 8626669]
- Interacts with: VAV1 [PMID 12386169]; RAC2 [PMID 10655614]